Botulinum Toxins
Rattus norvegicus, Comparative Toxicogenomics Database, MeSH D001905

Botulinum Toxins results in increased expression of protein:
- Gap43, Ngfr (PMID 8089707)
